1-(5-chloro-1-((2,4-dimethoxyphenyl)sulfonyl)-3-(2-methoxyphenyl)-2-oxo-2,3-dihydro-1H-indol-3-yl)-4-hydroxy-N,N-dimethyl-2-pyrrolidinecarboxamide
Homo sapiens, Comparative Toxicogenomics Database, MeSH C456029

1-(5-chloro-1-((2,4-dimethoxyphenyl)sulfonyl)-3-(2-methoxyphenyl)-2-oxo-2,3-dihydro-1H-indol-3-yl)-4-hydroxy-N,N-dimethyl-2-pyrrolidinecarboxamide results in decreased activity of protein:
- AVPR1B, CFTR (PMID 15685210)
